# Dexchlorpheniramine (INN)
KEGG drug D07803
Also called: d-Chloropheniramine; Dapriton (TN)

[Properties]
- Formula: C16H19ClN2
- Exact mass: 274.1237
- Mol weight: 274.79

[Efficacy]
- Antiallergic, H1 receptor antagonist

[Targets]
- HRH1

[Pathways of the targets]
- Neuroactive ligand-receptor interaction (hsa04080)
- Inflammatory mediator regulation of TRP channels (hsa04750)

[Metabolism]
- Enzyme: CYP2D6, CYP3A

[Interactions]
- CYP inhibition: CYP2D6

[Class]
- Anti-allergic agent
- DG01557  Histamine receptor antagonist
- DG01482  Histamine receptor H1 antagonist
- Metabolizing enzyme substrate
- DG01644  CYP2D6 substrate
- DG01633  CYP3A/CYP3A4 substrate
- Metabolizing enzyme inhibitor
- DG01645  CYP2D6 inhibitor

[Classification]
- Anatomical Therapeutic Chemical (ATC) classification > R RESPIRATORY SYSTEM > R06 ANTIHISTAMINES FOR SYSTEMIC USE > R06A ANTIHISTAMINES FOR SYSTEMIC USE > R06AB Substituted alkylamines > R06AB02 Dexchlorpheniramine
- Drug groups > Anti-allergic agent > DG01557  Histamine receptor antagonist > DG01482  Histamine receptor H1 antagonist > DG01098  Dexchlorpheniramine
- Drug groups > Metabolizing enzyme substrate > DG01644  CYP2D6 substrate > DG01098  Dexchlorpheniramine
- Drug groups > Metabolizing enzyme substrate > DG01633  CYP3A/CYP3A4 substrate > DG01098  Dexchlorpheniramine
- Drug groups > Metabolizing enzyme inhibitor > DG01645  CYP2D6 inhibitor > DG01098  Dexchlorpheniramine
- Target-based classification of drugs > G Protein-coupled receptors > Rhodopsin family > Histamine > HRH1
- Drug metabolizing enzymes and transporters [br08309.html] > Drug metabolizing enzymes

[Comment]
- Same as: C06946
- ATC code: R06AB02
- Chemical structure group: DG01098
- Product (DG01098): D00668<JP/US>

[Cross-references]
- CAS: 25523-97-1
- PubChem: 96024500
- ChEBI: 4464
- LigandBox: D07803
- J-GLOBAL: J19.804H
